Equation: adenosine in double-stranded RNA + H2O + H(+) = inosine in double-stranded RNA + NH4(+)
Left side:
- adenosine in double-stranded RNA: GENERIC:13885; reactive part AMP residue (CHEBI:74411)
- H2O [water]: CHEBI:15377; formula H2O, charge 0; SMILES O
- H(+) [hydron]: CHEBI:15378; formula H, charge 1; SMILES [H+]
Right side:
- inosine in double-stranded RNA: GENERIC:13886; reactive part IMP residue (CHEBI:82852)
- NH4(+) [ammonium]: CHEBI:28938; formula H4N, charge 1; SMILES [NH4+]
Reaction SMILES (left to right): *O[C@H]1[C@@H](O)[C@H](N2C=NC3=C2N=CN=C3N)O[C@@H]1COP(*)(=O)[O-].[H]O[H].[H+]>>*O[C@H]1[C@@H](O)[C@H](N2C=NC3C(=O)N=CN=C32)O[C@@H]1COP(*)(=O)[O-].[H][N+]([H])([H])[H]
Status: approved, chemically balanced.

Enzymes curated in Swiss-Prot (7 proteins, 4 organisms):
- Caenorhabditis elegans: adr-2 (Q22618; experimental; PMID:12426375)
- Homo sapiens (Human): ADAR (P55265; physiological direction left-to-right; experimental; PMID:12618436, PMID:29395325, PMID:39572551, PMID:40101712, PMID:41339703, PMID:7565688, PMID:7615504, PMID:7972084); ADARB1 (P78563; physiological direction left-to-right; experimental; PMID:16141067, PMID:32220291, PMID:9149227)
- Mus musculus (Mouse): Adarb1 (Q91ZS8; experimental; PMID:33100268); Adar (Q99MU3; physiological direction left-to-right; experimental; PMID:26275108)
- Rattus norvegicus (Rat): Adarb1 (P51400); Adar (P55266; physiological direction left-to-right; by similarity)

Literature: PMID:7565688, PMID:9614652, PMID:9149227, PMID:16141067, PMID:8144588, PMID:11421361, PMID:7972084, PMID:12618436

Enzyme classification: EC 3.5.4.37, double-stranded RNA adenine deaminase
Gene Ontology function: GO:0003726 double-stranded RNA adenosine deaminase activity
Cross-references: EcoCyc AMINOCYL-TRNA-HYDROLASE-RXN; MetaCyc AMINOCYL-TRNA-HYDROLASE-RXN; MetaCyc RXN-13992
Rhea entry RHEA:10120.
